CWI pathway contributes to the regulation of the conidiation onset and cell wall remodeling during asexual differentiation
The Cell Wall Integrity Pathway Contributes to the Early Stages of Aspergillus fumigatus Asexual Development. Marina Campos Rocha, et al. Appl Environ Microbiol. 2020 Apr;86(7):e02347-19. PMC7082570, F8

The CWI pathway contributes to the regulation of the conidiation onset and cell wall remodeling during asexual differentiation. The CWI pathway is activated during the initial stages of asexual competence and culminates with the phosphorylation and activation of the MAP kinase MpkA (red circles). MpkA migrates to the nucleus and phosphorylates RlmA (the details on the interaction between MpkA and RlmA will be published elsewhere). Active RlmA participates in the control of the metabolic changes that take place during the asexual differentiation via the activation of two distinct sets of genes. (i) RlmA binds to the promoter regions of genes involved in conidiation, including the UDAs flbB and flbC and the CRP genes brlA and abaA, allowing timely transcription of such regulators. In addition, the Ras signaling pathway is activated late in the cascade. (ii) RlmA binds to the promoter regions of several genes involved in glucan and chitin metabolism. These enzymes can act on the cell wall (not shown) to cause cell wall remodeling aiming to adapt cells to the formation of aerial structures and conidiation or to induce autolysis, thus contributing to the supply of nutrients required for conidiation. In an additional regulatory event, the active MpkA in the cytosol physically associates with proteins involved in the conidiation pathway. Collectively, the combined actions of activated MpkA and RlmA coordinate alterations in the cell wall composition and timely expression of UDAs and CRP, contributing to the formation of conidia and vegetative growth. The organization of the conidiation pathway was based on references (, , ). This image was created using BioRender.

Candidate Homo sapiens genes, from OCR of the figure and alias matching: HRAS, KRAS, NRAS, CRP, RASA3, RASA1, RASA2, PRKCA, NAGA
